Organism: Shewanella denitrificans OS217
Source: RegPrecise 3
Regulator type: RNA regulatory element
Size: 10 genes in 2 operons
Method: comparative genomics reconstruction; positions are relative to the first gene's start codon

Regulated operons:
Operon omp_thi-ykoF-pnuT-thiK
  Element: CCCTCGCGCCAAGGG... at -164 (score 71.4)
  omp_thi (Sden_2321): predicted thiamin-specific outer membrane transporter, TonB-dependent
  ykoF (Sden_2320): Thiamin/hydroxymethyl pyrimidine-binding YkoF, putative
  pnuT (Sden_2319): Predicted thiamin transporter PnuT
  thiK (Sden_2318): predicted thiamine kinase, aminoglycoside phosphotransferase family
Operon thiC-thiDE-thiF-thiS-thiG-thiH
  Element: ACCTCTTGTCGGAGT... at -384 (score 76.3)
  thiC (Sden_1770): Phosphomethylpyrimidine synthase
  thiDE (Sden_1771): Phosphomethylpyrimidine kinase (EC 2.7.4.7) / Thiamin-phosphate pyrophosphorylase (EC 2.5.1.3)
  thiF (Sden_1772): Sulfur carrier protein adenylyltransferase ThiF
  thiS (Sden_1773): Sulfur carrier protein ThiS
  thiG (Sden_1774): Thiazole synthase
  thiH (Sden_1775): 2-iminoacetate synthase (EC 1.3.99.n2)

Regulon: TPP regulon
Biological process: Thiamine biosynthesis
Effector: Thiamine pyrophosphate
Regulator family: RF00059
Regulog: TPP - Shewanellaceae
